A human disease entry

Name of this disease: Congenital pulmonary venous stenosis
KEGG disease H02605
Category: Congenital malformation

Congenital pulmonary venous stenosis is a rare condition with fibromyxoid intimal proliferation leading to obstruction of the large pulmonary veins and of blood flow from the lungs to the left atrium. This results in elevated pulmonary venous pressure and pulmonary edema, pulmonary hypertension, potentially cardiac failure, and death. Clinical signs of the disease include failure to thrive,  dyspnea, hemoptysis, recurrent respiratory tract infections, cyanosis, and subcostal retractions.

## Classification
Human diseases in ICD-11 classification > 20 Developmental anomalies > Structural developmental anomalies primarily affecting one body system > Structural developmental anomalies of the circulatory system > Structural developmental anomaly of heart or great vessels > LA86  Congenital anomaly of mediastinal vein

## Cross-references
ICD-11: LA86.3

## References
Holcomb RG et al. Congenital pulmonary venous stenosis presenting as persistent pulmonary hypertension of the newborn.
Suntharos P and Prieto LR. Treatment of Congenital and Acquired Pulmonary Vein Stenosis. Curr Cardiol Rep 22:153 (2020) doi:10.1007/s11886-020-01395-x
Humpl T et al. The many faces and outcomes of pulmonary vein stenosis in early childhood. Pediatr Pulmonol 56:649-655 (2021) doi:10.1002/ppul.24848
